Organism: Vibrio cholerae serotype O1 (strain ATCC 39315 / El Tor Inaba N16961)

Sub-pathway: GMP from XMP (L-Gln route)
Step 1 of 1: GMP synthase [glutamine-hydrolyzing], gene guaA (VC_0768), UniProt Q9KTW2, EC 6.3.5.2
  XMP + L-glutamine + ATP + H2O = GMP + L-glutamate + AMP + diphosphate + 2 H(+) [RHEA:11680]
  Function: Catalyzes the synthesis of GMP from XMP.

Pathway: GMP biosynthesis (purine metabolism) in Vibrio cholerae serotype O1 (strain ATCC 39315 / El Tor Inaba N16961).
